A glycan

## Properties
Mass: 1693.2 (Ser/Thr)
Composition: (GalNAc)1 (GlcA)2 (GlcNAc)1 (Man)1 (Rib-ol)2 (Xyl)2 (P)3 (Ser/Thr)1

## Pathways
Mannose type O-glycan biosynthesis (map00515)
Metabolic pathways (map01100)

## Modules
O-glycan biosynthesis, mannose type (core M3) (M00872)

Name of this glycan: (GalNAc)1 (GlcA)2 (GlcNAc)1 (Man)1 (Rib-ol)2 (Xyl)2 (P)3 (Ser/Thr)1
KEGG glycan G13098
